Pathway figure: Activation of Breg cells
Paper: Regulatory B Cells and Its Role in Central Nervous System Inflammatory Demyelinating Diseases. Zhou Ran, et al. Front Immunol. 2020;11:1884. PMC7468432, F2
Candidate Homo sapiens genes, from OCR of the figure and alias matching: CD40, BCR, MYD88, IRF4, IL21R

Caption: Activation of Breg cells. Numerous mechanisms have been demonstrated to induce Breg cells, the most important of which are summarized as the inflammatory micro-environment and intercellular interactions. The inflammatory microenvironment is mainly produced by inflammatory factors, such as IL-35, IL-21, and other inflammatory cytokines. Cytokines often mediate activation of downstream signaling pathways by binding to cytokine receptors on the membrane. Microorganisms infection is another essential part of the inflammatory environment in the body, including invasive bacteria and commensal microbiota. Most microbial infections are activated by downstream molecular pathways mediated by membrane surface molecules, causing IL-10 transcription and translation and secretion. Intercellular interactions play a vital role in the induction of regulatory B cells, such as apoptotic cells or type3 innate lymphoid cells. Intercellular interactions mainly depend on the interaction of molecules on the surface of the membrane and the most classic surface molecules are Toll-like receptors (TLRs), CD40, B cell receptor (BCR). Many environmental and pharmaceutical factors can activate TLRs and cause downstream pathways activation, such as STATs and ERK orMyD88-NF-κB signaling pathway. CD40 can be activated by the CD40 ligand or binding immunoglobulin protein to mediate the activation of downstream signaling pathways STATs, and the downstream signaling pathways can be enhanced through synergy with other cell membrane surface molecules. BCR is thought to be involved in multiple functional processes of B cells, especially the induction of Breg cells. BCR combined with antigen can promote the release of calcium ions into the cell from the endoplasmic reticulum (ER) and also promote the activation of STIM on the endoplasmic reticulum, which open the calcium ion channels (SOC channel) on the cell membrane. A large amount of calcium influx increases the intracellular calcium ion concentration and promotes the phosphorylation of the nuclear factor of activated T cells (NFAT) in the downstream pathway, thereby increasing the transcription and translation secretion of IL-10. Other membrane surface molecules can promote Breg cell differentiation, such as Galectin-1and CD38. Research on regulatory B cell-specific transcription factors is still inconclusive, but the transcription factors such as Blimp1, IRF4, andHIF-1α have been shown to promote the transcription of IL-10.
